Pathway figure: Acetylcholine acts through M3 muscarinic receptor to activate the EGFR signaling and promotes gastric cancer cell proliferation
Paper: Acetylcholine acts through M3 muscarinic receptor to activate the EGFR signaling and promotes gastric cancer cell proliferation. Huangfei Yu, et al. Sci Rep. 2017;7:40802. PMC5244394, F9
Automatic matches of the figure's words to Homo sapiens gene names (unchecked): EGF, EGFR, CHAT

Caption: (a) In gastric cancer cells, cytoplasm ChAT protein catalyzes ACh synthesis, then ACh is secreted and released into the extracellular space, the extracellular ACh could combine and activate M3 receptor located in cytomembrane of cells, following activating EGFR signaling, and then leading to the increasement of p-ERK1/2 and p-AKT, thus, promote gastric cancer cell proliferation and survival. (b) When the function of M3R was blocked by specific antagonists (such as 4-DAMP), or its downstream effector EGFR, inhibited by specific inhibitor AG1478, the auto-stimulating role of ACh in cell proliferation will be weaken in some degree. The M3R/EGFR signaling inhibitors can enhance the chemosensitivity of 5-Fu and reduce cell viability in gastric cancer. The combined strategy may provide a feasible strategy for gastric cancer therapy.
